Relations of Homo sapiens BRAF in HumanCyc, through Pathway Commons
These relations were computed from reaction records, so a cited paper may support only one of the underlying steps.

BRAF catalyses a step that follows the step catalysed by OGA [PMID 11788610].